MNXR106090: Resistance-Nodulation-Cell Division (RND)

Reaction: hydrogencarbonate (MNXM1094693) [side 1] + (4Z,15Z)-bilirubin IXalpha (MNXM1371811) [side 2] + glutathione (MNXM490899) [side 1] = hydrogencarbonate (MNXM1094693) [side 2] + (4Z,15Z)-bilirubin IXalpha (MNXM1371811) [side 1] + glutathione (MNXM490899) [side 2]
Mass and charge balanced. Transport between compartments.
EC numbers: 2.A.60.1.14

The same reaction in each source database:
- BiGG r2193 (Resistance-Nodulation-Cell Division (RND)): Reduced glutathione [extracellular] + Bicarbonate [extracellular] + Bilirubin cytosol [cytosol] = Reduced glutathione [cytosol] + Bicarbonate [cytosol] + Bilirubin cytosol [extracellular]
- VMH r2193: Bicarbonate [cytosol] + bilirubin(2-) [extracellular] + Reduced glutathione [cytosol] => Bicarbonate [extracellular] + bilirubin(2-) [cytosol] + Reduced glutathione [extracellular]
